Interaction networks of the identified circadian-regulated phosphoproteins
Quantitative Circadian Phosphoproteomic Analysis of Arabidopsis Reveals Extensive Clock Control of Key Components in Physiological, Metabolic, and Signaling Pathways . Mani Kant Choudhary, et al. Mol Cell Proteomics. 2015 Aug;14(8):2243-2260. PMC4528250, F5

Interaction networks of the identified circadian-regulated phosphoproteins. Network mapping performed by the STRING protein interaction algorithm based on the STRING database (). A, Photosynthesis. B, Ribosomal proteins network. C, Circadian regulated. D, ABA pathway. E, Chaperones. F, Nitrogen metabolism. Proteins lacking interactions were removed from this display. Line colors indicate the types of evidence for each association.

Automatic matches of the figure's words to Homo sapiens gene names (unchecked): RPL4, ELF4, RPS6, WNK1, PRR3, AGO1
